Organism: Herminiimonas arsenicoxydans

Sub-pathway: CoA from (R)-pantothenate
Step 1 of 5: Type III pantothenate kinase, gene coaX (HEAR2990), UniProt A4G9B3, EC 2.7.1.33
  (R)-pantothenate + ATP = (R)-4'-phosphopantothenate + ADP + H(+) [RHEA:16373]
  Cofactors: NH4(+), K(+)
  Location: Cytoplasm
  Function: Catalyzes the phosphorylation of pantothenate (Pan), the first step in CoA biosynthesis.
  Evidence for the pathway: by sequence model
Step 4 of 5: Phosphopantetheine adenylyltransferase, gene coaD (HEAR2900), UniProt A4G927, EC 2.7.7.3
  (R)-4'-phosphopantetheine + ATP + H(+) = 3'-dephospho-CoA + diphosphate [RHEA:19801]
  Cofactors: Mg(2+)
  Location: Cytoplasm
  Evidence for the pathway: by sequence model

Pathway: coenzyme A biosynthesis (cofactor biosynthesis) in Herminiimonas arsenicoxydans.
